SNO4 (SGD:S000004941)
GO-CAM causal activity model. Organism: Saccharomyces cerevisiae S288C.

Annotated activities:
- SNO4 has glyoxalase III activity [PMID 26370081]
- SNO4 acts in cellular response to nutrient levels [PMID 24706893]
Other statements:
- SNO4 has no recorded location [GO_REF:0000015]